MNXR137087: Ala-Gln transport via proton symport

Reaction: 2 PMF [side 1] + L-alanyl-L-glutamine [side 1] = 2 PMF [side 2] + L-alanyl-L-glutamine [side 2]
Mass and charge balanced. Transport between compartments.
Compounds:
- PMF (MNXM01; mnx:PMF), H, charge 1, SMILES [H+]
- L-alanyl-L-glutamine (MNXM1369382; chebi:74387), C8H15N3O4, charge 0, SMILES C[C@H]([NH3+])C(=O)N[C@@H](CCC(N)=O)C(=O)[O-]

The same reaction in each source database:
- ModelSEED rxn12568 (Ala-Gln transport via proton symport): 2 H+ [outside] + Ala-Gln [outside] = 2 H+ [inside] + Ala-Gln [inside]
